Reaction: Arg-Pro-Pro + H2O = L-proline + Arg-Pro
Not balanced or not checked.
Compounds:
- Arg-Pro-Pro (MNXM1137270; sabiorkM:31593)
- H2O (WATER; mnx:WATER), H2O, charge 0, SMILES [H]O[H]
- L-proline (MNXM114; chebi:60039), C5H9NO2, charge 0, SMILES O=C([O-])[C@@H]1CCC[NH2+]1
- Arg-Pro (MNXM1368505; sabiorkM:26149), C11H21N5O3, charge 0, SMILES N=C(N)NCCCC(N)C(=O)N1CCCC1C(=O)O

The same reaction in each source database:
- SABIO-RK: H2O + Arg-Pro-Pro = L-Proline + Arg-Pro

Names: Xaa-Pro aminopeptidase
EC numbers: 3.4.11.9 (Xaa-Pro aminopeptidase)
Source identifiers: SABIO-RK 15463
MetaNetX MNXR194905
